dolichol and dolichyl phosphate biosynthesis

Organism: Homo sapiens
Source: HumanCyc (Pathway Commons 12) PWY-6129

Steps in order:

Step 1. (2E,6E)-farnesyl diphosphate + 13 isopentenyl diphosphate → di-trans, poly-cis-polyprenyl diphosphate (C80) + 13 diphosphate
Equation: 13 isopentenyl diphosphate + (2E,6E)-farnesyl diphosphate → di-trans, poly-cis-polyprenyl diphosphate (C80) + 13 diphosphate
Compartment: cytosol
Catalyst: Dehydrodolichyl diphosphate synthase (DHDDS) (EC 2.5.1.87)
Leads to: step 2

Step 2. di-trans, poly-cis-polyprenyl diphosphate (C80) + H2O → di-trans, poly-cis-polyprenol (C80) + diphosphate
Equation: di-trans, poly-cis-polyprenyl diphosphate (C80) + H2O → diphosphate + di-trans, poly-cis-polyprenol (C80)
Compartment: cytosol
Leads to: step 3

Step 3. di-trans, poly-cis-polyprenol (C80) + NADPH + H+ → a dolichol + NADP+
Equation: NADPH + H+ + di-trans, poly-cis-polyprenol (C80) → NADP+ + a dolichol
Compartment: cytosol
Catalyst: polyprenol reductase (SRD5A3)
Where:
  a dolichol = dolichol
Leads to: step 4

Step 4. a dolichol + CTP → a dolichyl phosphate + CDP + H+
Equation: CTP + a dolichol → CDP + H+ + a dolichyl phosphate
Compartment: cytosol
Catalyst: Dolichol kinase (DOLK) [membrane] (EC 2.7.1.108)
Where:
  a dolichyl phosphate = dolichyl phosphate

Members (3): DHDDS, DOLK, SRD5A3